Mogat2 (MGI:MGI:2663253)
Organism: Mus musculus
Type: Gene Ontology causal activity model

Annotated activities:
- Mogat2 has 2-acylglycerol O-acyltransferase activity [direct assay: PMID 14966132]
- Mogat2 has acetyltransferase activity [direct assay: PMID 12576479]
- Mogat2 acts causally upstream of or within lipid metabolic process [direct assay: PMID 12576479]
- Mogat2 acts causally upstream of or within diacylglycerol biosynthetic process [direct assay: PMID 14966132]
- Mogat2 acts causally upstream of or within monoacylglycerol metabolic process [sequence orthology: PMID 12621063]
- Mogat2 acts causally upstream of or within triglyceride biosynthetic process [direct assay: PMID 12576479]
- Mogat2 acts causally upstream of or within intestinal absorption [direct assay: PMID 14966132]
Other statements:
- Mogat2 (located in endoplasmic reticulum) [sequence orthology: PMID 12621063]